sodium bichromate
Danio rerio, Comparative Toxicogenomics Database, MeSH C016104

Sodium bichromate results in decreased expression of mRNA:
- a2m2e, abcb11b, abcb4, abcc2, abcd3a, abcg2a, abcg2c, abcg5, abcg8, acaa1, acad11, acat2, ace2, aclya, acmsd, acox1, acp5b, acsbg1, acsf2, adipoqb, adka, agmat, agmo, agxta, agxtb, ahsgb, ahsga, akr1a1a, akr1b1.1, allc, alpi.2, amdhd1, amn, anks4b, anpeplb, anxa2b, aoc1, aox6, apoa4b.1, apoa4b.2, apoba, apobb.1, apoeb, aqp10a, aqp8a.2, as3mt, aspdh, aspn, bco1, bco1l, bco2l, bfb, bin2a, c1qtnf2, c3a.1, c3b.2, c8a, c8b, c9, ca4b, casp6b.2, cat, cbln13, cbln6, cbln8, cd36, cd9a, cdh17, ces2a, ces3, cetp, cfhl1, chia.3, chpt1, chrnd, cideb, cilp, ckmt1, cldn15a, cldn15la, cmah, col1a1b, col1a2, cp, creb3l3a, crp3, crp6, ctsl.1, cyb5a, cyp1a, cyp1d1, cyp26a1, cyp27a1.1, cyp2ad2, cyp2ad3, cyp2n13, cyp2p6, cyp2p9, cyp2x7, cyp2x8, cyp2x9, cyp3a65, cyp46a1.1, cyp4t8, cyp4v2a, cyp51a1, dao.2, dao.3, ddt, decr2, dhcr24, dhcr7, dhrs11b.1, dhrs9, diabloa, dio1, dnase1, ebp, ehhadh, elovl2, enpep, entpd8, ephx5, esr2b, ethe1, etnppl, f2, f9a, fabp1a, fabp2, fahd1, sack1fb, faxdc2, fbln2, fdx1, fetub, fndc1, ftcd, g6pc1a.1, gata5, gatm, gchfr, gcshb, gja12.1, gja13.1, glud1b, gnpda1, gpx1b, grhprb, gsta.2 (PMID 24612858)
- gsto1, gstr, gstt1a, gys2, habp2, hal, hao1, hgd, hhipl1, hmgcs1, hnf4a, hoga1, hpda, hpxa, hsd11b1la, hsd11b2, hsd17b3, hsd3b7, hsp90aa1.1, idh1, ifit14, ifit8, igfals, igfbp2a, hacl2, insig1, irgf1, itgb1b.2, itih2, itih3a.1, itpk1a, kcng1, khk, klf11a, klf2a, klhl40a, kmo, l2hgdh, ldhbb, lgals2b, lhfpl2a, lipca, lss, mansc1, maoa, masp2, mat1a, mat2al, mbl2, me1, mep1a.1, mep1a.2, mgst3a, mknk2a, mogat2, msmo1, msrb2, mybpha, myo1b, naalad2, ndrg2, neu3.3, nherf1a, nid1a, nipsnap1, nr0b1, nr0b2a, nr4a1, nr5a5, nsdhl, nt5e, oat, ogna, oplah, opn1lw2, osbpl2b, oxct1b, p4ha3, pah, pck1, pck2, pcyt1bb, pde10a, pdgfrl, pdia2, pdzk1, pfkfb4a, pgrmc1, phyh, pla2g12b, plac8.1, plg, pllp, pmt, pnp4b, pnp6, pon2, pon3.1, ppp1r3b, ppp1r3ca, prr15la, prss35, ptgdsa, ptk6b, pvalb5, pvalb8, pygl, rbks, rbp2a, rdh1, rdh12, retsat.2, rh50, rida, rtn2b, s100a10a, sat1a.1, sat2a.2, sc5d, sccpdha.1, scp2a, sdr16c5b, serpinb1, serpinc1, shbg, shmt1, slc10a2, slc13a2, slc15a1b, slc15a2, slc19a3b, slc22a2, slc22a4, slc25a48, slc27a2a, slc27a6, slc28a1, slc2a2, slc34a2a, slc37a4a, slc3a2a, slc43a2a, slc47a1, slc47a2.1, slc5a1, slc5a12, slc5a2, slc5a9, slc6a19b, slc6a22.2 (PMID 24612858)
- slco1f4, sord, spam1, spon2b, st3gal7, stra6, stra6l, sult1st3, sult1st6, sult2st2, sult2st3, sult3st1, sult3st3, tcn2, tcnba, tdo2a, tdo2b, tfcp2l1, tgfbi, thop1, tkfc, tm4sf5, tm7sf2, tmed1a, tmem37, tmem45b, tmem86b, tmem97, tmigd1, tmt1a.1, tnnc2.2, tor1l3, tppp3, tsku, tspan13a, ttc36, tyrp1b, ucp1, ugt5c2, uox, upb1, urad, uroc1, ush1c, vegfab, vil1, vmo1b, vtnb, xdh (PMID 24612858)

Sodium bichromate results in increased expression of mRNA:
- abt1, acer1, acsl4b, actb1, adam8a, adamts1, agr1, agt, ahsa1b, aifm4, aldh3b1, amotl2b, ankrd22, anxa1b, anxa2a, arrdc2, arrdc3b, ascl1b, atf3, atp1a1a.5, btg2, bzw1b, c6.2, calcoco1b, capn9, caspb, cbx7a, ccne2, cebpb, ciapin1, cisha, cited2, cldn7b, cldnb, cldnf, crb3b, ctps1a, ctsla, ddx18, ddx56, dkc1, dnttip2, dusp1, dusp2, dusp5, ebna1bp2, egr2a, eif4ebp3, eif4ebp3l, elovl7a, epha2a, etf1b, ets2, exosc9, fbl, fbxo32, fgf21, fgfbp2a, fosab, fosl2, g3bp1, gadd45aa, gadd45bb, gadd45ga, gale, galnt6, gcnt4a, gdpd3a, ggt1a, gjc4b, gltpd2b, gmppab, gmppb, h1-10, hamp, hhla2a.1, histh1l1, hmox1a, homeza, hsd17b12a, hspa4a, hspa5, igfbp1a, il13ra2, il1b, il4r.1, irak3, irg1l, itln3, jdp2b, klhl38b, krt18a.1, lepb, llph, maff, manf, mcm4, mettl2a, mmp13a.1, mmp14b, mmp9, moxd1, mpv17l2, mrto4, ms4a17a.1, ms4a17a.4, ms4a17a.6, ndrg1b, nfil3, nfkbiaa, nhp2, nifk, nip7, noc3l, nol6, nop16, nop58, nos2a, npm1a, nppb, nsun5, pcna, pdcd11, pdk2b, pelo, pfkfb3, pfkfb4b, phlda2, pik3ip1, pitpnaa, plk3, pmm2, polr1c, polr2h, polr3gla, ppan, ppdpfb, ppp1r15a, ppp1r27b, prdx1, prmt1, prmt3, psme3, ptges, ptgs2a, ptgs2b, ptrh1, pwp2h, qtrt2, rcc1 (PMID 24612858)
- rnf183, rrad, rrm2, rrp9, rrs1, sae1, samsn1a, sdf2l1, sla2b, slc16a9a, slc16a9b, slc20a1a, slc3a2b, smcr8b, smyd5, snu13b, socs1a, socs3a, socs3b, srsf3a, ssb, stard10, steap4, stx11a, sumo3b, surf6, tagln2, tars1, tgm1, tmem62, tnfaip2b, trib3, trim109, trim55a, trim63a, tuba5, txlnba, txnipb, txnl1, ube2d4, ucp2, utp15, vgll2b, wdr75, yars1, zdhhc16a, chlsn, znf511 (PMID 24612858)
